L-allysine zwitterion (Homo sapiens): relations recorded in HumanCyc
The pairs below are inferred automatically from reactions and complexes. Any citations are for those, not for the pair itself.

L-allysine zwitterion is used to produce (S)-1-piperideine-6-carboxylate.